# NsrR regulon

Organism: Serratia proteamaculans 568
Source: RegPrecise 3
Regulator type: Transcription factor
Regulation mode: repressor
Size: 2 genes in 2 operons
Method: comparative genomics reconstruction; positions are relative to the first gene's start codon

Regulated operons:
Operon hmp
  Site: GATGCATTTAAAATGCATT at -59 (score 6)
  hmp (Spro_3639): Flavohemoprotein (Hemoglobin-like protein) (Flavohemoglobin) (Nitric oxide dioxygenase) (EC 1.14.12.17)
Operon tehB
  Site: CATGTATTTTATATGCAAC at -63 (score 5.5)
  tehB (Spro_0987): Tellurite resistance protein TehB

Biological process: Nitrosative stress response
Effector: Nitric oxide
Regulator family: Rrf2
Regulator locus tag: Spro_0437
Regulog: NsrR - Enterobacteriales
